Organism: Homo sapiens

Regulation collected from pathway and interaction resources:
1. FOXP3 (Forkhead box protein P3) regulates transcription of [this gene product] [HTRIdb; PMID 20554955]
2. Binding partners, no direction known: PCNA [ELM, HINT; PMID 21245041, 30889214]

Intercellular roles and location: intracellular

Target: RNASEH2B
Identifier: Q5TBB1
Protein name: Ribonuclease H2 subunit B